OR9Q1 (Homo sapiens): relations recorded in Comparative Toxicogenomics Database
Pathway Commons computed the links between genes from records about chemicals. Many just mean that two genes share a chemical or a treatment in the cited papers.

OR9Q1 is affected by CGP 52608 [PMID 28238834]; aflatoxin B1 [PMID 27153756]; benzo[a]pyrene [PMID 27901495]; valproic acid [PMID 29154799].
OR9Q1 is in a complex with RORA.